MNXR149942: R07486

Reaction: 5-dehydroavenasterol = avenasterol
Not balanced or not checked.
Compounds:
- 5-dehydroavenasterol (MNXM1371933; metacycM:CPD-4126), C29H46O, charge 0, SMILES C/C=C(/CC[C@@H](C)[C@H]1CC[C@H]2C3=CC=C4C[C@@H](O)CC[C@]4(C)[C@H]3CC[C@]12C)C(C)C
- avenasterol (MNXM737159; chebi:166888), C29H48O, charge 0, SMILES C/C=C(/CC[C@@H](C)[C@H]1CC[C@H]2C3=CC[C@H]4C[C@@H](O)CC[C@]4(C)[C@H]3CC[C@]12C)C(C)C
EC numbers: 1.14.21.6 (Transferred entry: 1.14.19.20); 1.3.3.-

The same reaction in each source database:
- ModelSEED rxn07317 (R07486): delta7-Avenasterol = 2 H+ + 5-Dehydroavenasterol
- ModelSEED rxn23901 (RXN-4209.c): avenasterol = 2 H+ + 5-Dehydroavenasterol
